Curated chemical-gene interactions, Comparative Toxicogenomics Database
Organism: Homo sapiens

Interactions in context:
- EPHX1 gene mutant form results in increased abundance of the compound (PMID 7892276)
- GSTM1 gene mutant form results in increased abundance of the compound (PMID 7892276)

Compound: aflatoxin B1-bovine serum albumin (MeSH C052669)
